# mitochondria
Organism: Homo sapiens
Source: LOCATE, location

Members (99):
ABCB8, ABCC9, ACAD9, ACADVL, ACSS1, AFG2A, AFG3L2, AK3, AMACR, ANXA10, ARAF, ASIC3, ATP5F1A, ATP5F1B, ATP5F1D, ATP5F1EP2, ATP5PB, AUH, BCKDHA, BCL2L1, BIK, BLOC1S6, BRCA1, C1QTNF3, CEND1, CHKB, CKB, COX5A, CPT1B, CPT2, CYC1, CYP11A1, CYP27A1, DBT, DHODH, DPYSL2, ELP3, ETF1, FAM170A, FASTK, FKBP8, FXN, GATM, GCAT, GCDH, GFER, GFM1, GLUD2, GLUL, GSTZ1
HINT2, HSD17B4, HSP90AB1, IDH3B, IDH3G, IQUB, ISY1, KRT8, LETM1, MFN2, MLYCD, MRPS12, MRPS17, MTCH1, NDUFA1, NDUFA2, NDUFA5, NDUFA6, NDUFA7, NDUFA9, NDUFAF1, NDUFB10, NIPSNAP2, NIT2, NR4A1, OAT, OTC, OXCT2, PDE3A, PTGES2, RAB43, RIDA, SFXN1, SLC25A13, SLC25A22, SLC9A6, SSBP1, SUOX, TFAM, TIMM17A, TIMM17B, TIMM44, TMEM14B, TMEM91, TSPO, TST, TXN, TXN2, ZNF713